Kinase or kinase group: MAP2K group
Species: Homo sapiens
Database: Phospho.ELM

Substrates and sites (6):
- MAP2K1 (mitogen-activated protein kinase kinase 1): T23 PAPDGSAVNGTSSAETNLEAL; S24 APDGSAVNGTSSAETNLEALQ; S25 PDGSAVNGTSSAETNLEALQK; S218 DFGVSGQLIDSMANSFVGTRS; S298 PRPRTPGRPLSSYGMDSRPPM; PMID 7873542
- MAPK1 (mitogen-activated protein kinase 1): T185 DPDHDHTGFLTEYVATRWYRA; PMID 11971971
- MAPK10 (mitogen-activated protein kinase 10): T221 ARTAGTSFMMTPYVVTRYYRA; PMID 15911620
- MAPK14 (mitogen-activated protein kinase 14): T180 GLARHTDDEMTGYVATRWYRA; Y182 ARHTDDEMTGYVATRWYRAPE; PMID 7750576, 15735649
- MAPK3 (mitogen-activated protein kinase 3): T202 DPEHDHTGFLTEYVATRWYRA; Y204 EHDHTGFLTEYVATRWYRAPE; PMID 11971971
- MAPK9 (mitogen-activated protein kinase 9): T404 NDISSMSTEQTLASDTDSSLD; S407 SSMSTEQTLASDTDSSLDAST; PMID 11062067
